Pathway figure: The HPA axis
Paper: Perturbing the Hypothalamic–Pituitary–Adrenal Axis: A Mathematical Model for Interpreting PTSD Assessment Tests. Lae Un Kim, et al. Comput Psychiatr. 2018 Feb;2:28-49. PMC6067831, Figure 1
Candidate Homo sapiens genes, from OCR of the figure and alias matching: CORT, CRH, CRHR1

Caption: Schematic of the HPA axis. A) Stress is processed in the central nervous system and a signal is relayed to the PVN in the hypothalamus to activate CRH secretion into the hypophyseal portal system. B) CRH diffuses to the pituitary gland and activates ACTH secretion. ACTH travels down to the adrenal cortex to activate cortisol (CORT) release. Cortisol inhibits both CRH and ACTH secretion to downregulate its own production, forming a closed loop. C) Negative feedback of cortisol suppresses CRH synthesis in the PVN, ultimately reducing the amount of stored CRH and its subsequent release. External inputs, such as stressors and circadian inputs, directly affect the release rate of CRH at the axonal terminal. D) CRH released by the PVN stimulates the protein kinase A (PKA) pathway to activate release of CRH by the anterior pituitary, contributing to ACTH secretion in an auto/paracrine fashion.
